Relations of Homo sapiens KCNK10 in Comparative Toxicogenomics Database, through Pathway Commons
Pathway Commons computed the links between genes from records about chemicals. Many just mean that two genes share a chemical or a treatment in the cited papers.

KCNK10 has its expression controlled by NOG [PMID 27188386].
KCNK10 is affected by CGP 52608 [PMID 28238834]; N-methyl-4-phenylpyridinium [PMID 24810058]; Niflumic acid [PMID 16075240]; aflatoxin B1 [PMID 27153756]; arachidonic acid [PMID 16075240]; benzo[a]pyrene [PMID 27901495]; bis(2-ethylhexyl) phthalate [PMID 31163220]; bisphenol A [PMID 28505145, 31601247]; butanal [PMID 26079696]; cyclosporin A [PMID 27989131]; diltiazem [PMID 16075240]; dorsomorphin [PMID 27188386]; entinostat [PMID 26272509, 27188386]; flufenamic acid [PMID 16075240]; halothane [PMID 16075240]; mefenamic acid [PMID 16075240]; mercury dibromide [PMID 26272509, 27188386]; methylarsonous acid [PMID 18448484]; methylmercury chloride [PMID 28001369]; p-chloromercuribenzoic acid [PMID 26272509, 27188386]; panobinostat [PMID 26272509, 27188386]; phenylmercury acetate [PMID 26272509, 27188386]; rotenone [PMID 29955902]; sodium arsenite [PMID 18448484, 28589171, 34032870]; trichostatin A [PMID 24935251, 26272509, 27188386].
KCNK10 is affected by valproic acid [PMID 23179753, 24383497, 25979313, 26272509, 27188386, 28001369].
KCNK10 is in a complex with RORA.